Dcaf17: innate immunity interactions
Curated in InnateDB. Organism: Mus musculus.

- Stat4 interacts with Dcaf17 (transcriptional regulation; Dcaf17 dna). chromatin immunoprecipitation array, CD4-positive helper T cell, PMID 19710469